Automatic matches of the figure's words to Homo sapiens gene names (unchecked): AANAT, AHR, CYP1A1, CYP1A2, CYP1B1, ASMT

Caption: Tryptophan metabolites interact with AhR and potentially interfere with serotonin and melatonin synthesis. The essential amino acid tryptophan (Trp) can be transformed by different metabolic pathways. From left to right, it can be decarboxylated by the enzyme tryptophan decarboxylase, generating Tryptamine, which is oxidated by the monoamine oxidase (MAO) or by hydrogen peroxide (H2O2)/UVA/UVB to Indole-3-acetaldehyde (I3A). From Trp, an aminotransferase generates Indole-3-pyruvic acid (I3P), which is transformed by Indolepyruvate decarboxylase (I3PD) in Indole-3-acetaldehyde (I3A). Then, the condensation of I3A generates 6-formylindolo[3,2-b]carbazole (FICZ), the best endogenous agonist of AhR. The right side of the figure shows the reaction that, starting from Trp, is catalyzed by the two enzymes tryptophan/Indoleamine 2,3-dioxygenase (TDO/IDO). The product is Formyl Kynurenine, the substrate transformed by the enzyme N’-Formylkinurenine formamidase in Kynurenine, another endogenous agonist of AhR. Finally, the hydroxylation of Trp by tryptophan hydroxylase generates 5-hydroxytryptophan, which is decarboxylated by tryptophan decarboxylase in 5-hydroxytryptamine, aka Serotonin. The aralkylamine N-acetyltransferase (AANAT) transforms Serotonin in N-acetyl serotonin (NAS), which is finally transformed by Acetylserotonin O-methyltransferase (ASMT) in N-acetyl-5-methoxytryptamine, aka Melatonin. Melatonin activates AhR, which induces CYP1A1, while FICZ-activated AhR induces the expression of CYP1A1/A2/B1. This map was drawn using the freeware software CmapTools, version 6.04, developed by the Florida Institute for Human and Machine Cognition (IHMC) (Cmap|CmapTools (https://ihmc.us), accessed on 29 April 2024
Paper: Light Sensing beyond Vision: Focusing on a Possible Role for the FICZ/AhR Complex in Skin Optotransduction †. Tiziana Guarnieri, et al. Cells. 2024 Jul;13(13). PMC11240502, F2
Pathway figure: Tryptophan metabolites interact with AhR and potentially interfere with serotonin and melatonin synthesis
